The miRNA-dependent gene expression network
microRNA-dependent gene regulatory networks in maize leaf senescence. Xiangyuan Wu, et al. BMC Plant Biol. 2016;16:73. PMC4802599, F6

The miRNA-dependent gene expression network. The miRNA-dependent leaf senescence pathway was obtained based on the differential expression levels and their potential functions. Green indicates up-regulation with leaf senescence and red indicates down-regulation
